Peroxynitrous Acid
Bos taurus, Comparative Toxicogenomics Database, MeSH D030421

Peroxynitrous Acid results in increased expression of protein:
- NOS2, PTGS2 (PMID 22959858)

Peroxynitrous Acid affects the metabolism of protein:
- ALB (PMID 11487471)

Peroxynitrous Acid results in increased cleavage of protein:
- CASP3 (PMID 21782928)

Peroxynitrous Acid affects the expression of protein:
- HMOX1 (PMID 19131585)

Peroxynitrous Acid results in increased secretion of protein:
- IL6 (PMID 22959858)

Peroxynitrous Acid results in increased phosphorylation of protein:
- MAPK8 (PMID 21782928)

Peroxynitrous Acid results in increased degradation of protein:
- NFKBIA (PMID 22959858)

Peroxynitrous Acid results in increased expression of mRNA:
- NOS2 (PMID 22959858)

Peroxynitrous Acid results in decreased activity of protein:
- PRKG1 (PMID 17616649)

Interactions in context:
- malvidin-3-glucoside inhibits the reaction [Peroxynitrous Acid results in decreased phosphorylation of AKT1 protein] (PMID 22959858)
- malvidin-3-glucoside inhibits the reaction [Peroxynitrous Acid results in increased secretion of IL6 protein] (PMID 22959858)
- malvidin-3-glucoside inhibits the reaction [Peroxynitrous Acid results in increased degradation of NFKBIA protein] (PMID 22959858)
- malvidin-3-glucoside inhibits the reaction [Peroxynitrous Acid results in increased expression of NOS2 mRNA] (PMID 22959858)
- malvidin-3-glucoside inhibits the reaction [Peroxynitrous Acid results in increased expression of NOS2 protein] (PMID 22959858)
- Peroxynitrous Acid promotes the reaction [malvidin-3-glucoside results in increased expression of NOS3 mRNA] (PMID 22959858)
- Peroxynitrous Acid inhibits the reaction [Cyclic GMP results in increased activity of PRKG1 protein] (PMID 17616649)
- malvidin-3-glucoside inhibits the reaction [Peroxynitrous Acid results in increased expression of PTGS2 protein] (PMID 22959858)

Effects on cell and tissue processes:
- Peroxynitrous Acid results in increased protein modification process, in Lung (PMID 17616649)
